Pathway figure: ER signaling pathway in BCa
Paper: Pharmacokinetics and Pharmacodynamics of Perfluorooctane Sulfonate (PFOS) and Its Role in the Development and Progression of Prostate, Ovarian and Breast Cancers. Uche Okuu Arunsi, et al. Cancers (Basel). 2025 Nov;17(21). PMC12609813, F13
Candidate Homo sapiens genes, from OCR of the figure and alias matching: AKT1, RAC1, RAC2, RAC3, RHOG, MAPK8, MAPK9, MAPK10, GRB2, XYLT2, SOS1, SOS2, SHC1, SHC2, SHC3, SHC4, SRC, FGR, FYN, YES1, GPER1, AKT2, AKT3, PRKAR1A, PRKAR1B, PRKAR2A, PRKAR2B, PRKACA, PRKACB, PRKACG, MAPK1, MAPK3, NFKB1, CREB1, CREB3, CREB5, CREB3L1, CREB3L2, CREB3L3, CREB3L4, CREM, ATF1, ATF2, CAMP

Caption: ER signaling pathway in BCa. The figure illustrates both genomic and non-genomic mechanisms of ER activation. In the genomic pathway, estrogen binds to nuclear ERs, leading to receptor dimerization and translocation into the nucleus, where it regulates gene transcription. In the non-genomic pathway, estrogen interacts with membrane-associated ERs, triggering rapid signaling cascades including Ras/Raf/MEK/ERK, PI3K/Akt, and Src-mediated pathways. These cascades promote cell proliferation, survival, inflammation, protein synthesis, and metastasis through downstream effectors such as JNK, p38 MAPKs, NF-κB, and CREB. Generated with BioRender (https://app.biorender.com, accessed on 22 June 2025)
